Pathway figure: A schematic version of the hedgehog signalling pathway
Paper: Molecular mechanisms in signal transduction and cancer. Johannes L. Bos, et al. EMBO Rep. 2004 Sep;5(9):855-859. PMC1299131, F1

Caption: A schematic version of the hedgehog signalling pathway. Hedgehog (Hh), when bound to its receptor patched (Ptc), will relieve the inhibition of Ptc on smoothend (Smo). Activated Smo in turn will activate members of the Gli transcription factor family.
